Organism: Pseudomonas aeruginosa PAO1
Source: PAMDB

## Reactions of these enzymes among the pathway's metabolites
1. Fructose 6-phosphate + Phosphate => Fructose 1,6-bisphosphate + Water; enzyme: Fructose-1,6-bisphosphatase class 1 (fbp)
2. D-Ribose-5-phosphate <=> D-Ribulose 5-phosphate; enzyme: Ribose-5-phosphate isomerase A (rpiA)
3. D-Ribulose 5-phosphate <=> Xylulose 5-phosphate; enzyme: Ribulose-phosphate 3-epimerase (rpe)
4. Xylulose 5-phosphate + D-Ribose-5-phosphate <=> D-Sedoheptulose 7-phosphate + D-Glyceraldehyde 3-phosphate; enzyme: Transketolase 1 (tktA)

## Proteins
Fructose-1,6-bisphosphatase class 1 (fbp, PA5110); Glyceraldehyde-3-phosphate dehydrogenase A (gapA, PA3195); NADP-dependent malic enzyme (maeB, PA5046); Phosphoenolpyruvate carboxykinase [ATP] (pckA, PA5192); Phosphoenolpyruvate carboxylase (ppc, PA3687); Phosphoglycerate kinase (pgk, PA0552); Pyruvate kinase I (pykF, PA1498); Pyruvate kinase II (pykA, PA4329); Ribose-5-phosphate isomerase A (rpiA, PA0330); Ribulose-phosphate 3-epimerase (rpe, PA0607); Transketolase 1 (tktA, PA0548); Triosephosphate isomerase (tpiA, PA4748)

## Metabolites
3-Phospho-D-glycerate; 3-phospho-D-glyceroyl phosphate; ADP; Adenosine triphosphate; Carbon dioxide; D-Glyceraldehyde 3-phosphate; D-Ribose-5-phosphate; D-Ribulose 5-phosphate; D-Sedoheptulose 7-phosphate; Dihydroxyacetone phosphate; Fructose 1,6-bisphosphate; Fructose 6-phosphate; Hydrogen carbonate; Hydrogen ion; L-Aspartic acid; L-Glutamate; L-Malic acid; NAD; NADH; NADP; NADPH; Oxalacetic acid; Phosphate; Phosphoenolpyruvic acid; Pyruvic acid; Water; Xylulose 5-phosphate; alpha-Ketoglutarate

Pathway: Carbon fixation in photosynthetic organisms (pae00710)